# Chaperone protein HtpG (htpG, b0473, UniProt P0A6Z3)

Organism: Escherichia coli K-12 MG1655
General function: response to heat
Specific function: Molecular chaperone. Has ATPase activity.

## Gene Ontology
Function: ATP binding; ATPase activity; ATPase activity, coupled; cellular response to DNA damage stimulus; cytosol; identical protein binding; plasma membrane; protein folding; response to heat